CKM (Homo sapiens): relations recorded in Comparative Toxicogenomics Database
This database curates links between chemicals and genes. Its gene-to-gene pairs are inferred by rule, often only because both genes are linked to the same chemical, so the cited papers may not show a direct effect.

CKM is affected by Arsenic Trioxide [PMID 20458559]; N(alpha)-methyl-L-tryptophan [PMID 31054353]; albuterol [PMID 8970440]; benzo[a]pyrene [PMID 27901495]; bisphenol A [PMID 33376534, 37567409]; cadmium dichloride [PMID 12634122]; carbimazole [PMID 2565460]; carmustine [PMID 15980968]; clarithromycin [PMID 19252767]; cocaine [PMID 12359538]; copper(II) sulfate [PMID 19549813]; daunorubicin [PMID 26537877, 28940058]; dichromium trioxide [PMID 12634122]; dioxygen [PMID 22363556]; doxorubicin [PMID 9689591, 26537877, 28940058, 29803840, 30031762]; etoposide [PMID 29397400]; graphene oxide [PMID 33219560, 33219579]; isotretinoin [PMID 9747221]; lead diacetate [PMID 12634122]; mitoxantrone [PMID 26537877, 28940058]; paracetamol [PMID 22230336, 33387578]; phenytoin [PMID 6682525]; silicon dioxide [PMID 23806026]; simvastatin [PMID 19252767]; sodium arsenite [PMID 12634122, 33939924].
CKM is affected by triclosan [PMID 30510588].
CKM is in a complex with CAPRIN1; CKB.